Curated chemical-gene interactions, Comparative Toxicogenomics Database
Organism: organism not stated

The compound results in decreased activity of protein:
- CDK1, CDK3, GSK3A, GSK3B (PMID 19046382)

Compound: GW 506033X (MeSH C000617853)
